Ortholog: two-component system, LytTR family, low-concentration pyruvate response regulator
KEGG ortholog K27883
Symbol: btsR

Pathways
Two-component system (map02020)

Functional classification
KEGG Orthology (KO) > Brite Hierarchies > Protein families: signaling and cellular processes > Two-component system
Two-component system > LytTR family > BtsS-BtsR (pyruvate reutilization)

Genes in model organisms
Escherichia coli K-12 MG1655: btsR

Cross-references
COG: COG3279
GO: 0000156

References
Miyake Y et al. Regulatory roles of pyruvate-sensing two-component system PyrSR (YpdAB) in Escherichia coli K-12. FEMS Microbiol Lett 366:5281236 (2019) doi:10.1093/femsle/fnz009
Behr S et al. Identification of a High-Affinity Pyruvate Receptor in Escherichia coli. Sci Rep 7:1388 (2017) doi:10.1038/s41598-017-01410-2
Fried L et al. Identification of a target gene and activating stimulus for the YpdA/YpdB histidine kinase/response regulator system in Escherichia coli. J Bacteriol 195:807-15 (2013) doi:10.1128/JB.02051-12
